Caption: The relative contribution of glyceroneogenesis and of glucose by the direct and indirect (via lactate) pathways and its impact on the 14C/3H ratio of C-1 and C-3 of triglyceride glycerol. The box represents the labeling pattern of G-3-P derived from [14C]glucose, [3H]pyruvate, and [14C]lactate. When G-3-P is formed from [14C]glucose, all the carbons of G-3-P will be equally labeled with 14C. In contrast, 3H, as a result of equilibrium in the triosephosphate pool (), will appear on C-1 and C-2 and not C-3. G-3-P formed from pyruvate will not have any 14C label, whereas the hydrogens on C-1, C-2, and C-3 will be completely labeled with 3H. On a stoichiometric equivalent basis, G-3-P formed from 1 molecule of glucose and 2 molecules of pyruvate will have a 14C/3H ratio on C-1 of 2 14C/8 3H = 0.25 and on C-3 of 2 14C/4 3H = 0.5. 14C of glucose can also be incorporated into G-3-P via [14C]lactate. However, as a result of randomization and the exchange of label in the TCA cycle, [14C]lactate entering the triose phosphate pool will have less label on C-1 relative to C-2 and C-3. Therefore, as the contribution of recycled glucose (via lactate) to G-3-P increases, there will be an increase in the 14C/3H ratio on C-3 and a decrease of the ratio on C-1. Thus, a high glyceroneogenic flux, relative to glycolytic flux, will result in a high 14C/3H ratio on C-3 (or C-1 + C-3) as compared with that on C-1. Carbons labeled with 14C are highlighted in blue, and hydrogens labeled with 3H are highlighted in red. PEP, phosphoenolpyruvate.
Paper: Glyceroneogenesis Is the Dominant Pathway for Triglyceride Glycerol  Synthesis in Vivo in the  Rat. Colleen K. Nye, et al. J Biol Chem. 2008 Oct 10;283(41):27565-27574. PMC2562054, F3
Pathway figure: The relative contribution of glyceroneogenesis and of glucose by the  direct and indirect (via lactate) pathways and its impact on the  14C/3H ratio of C-1 and C-3 of triglyceride  glycerol
